Pathway figure: The Primary Cilium as a Complex Signaling Center
Paper: The Primary Cilium as a Complex Signaling Center. Nicolas F. Berbari, et al. Curr Biol. ;19(13):R526. PMC2814769, F4
Candidate Homo sapiens genes, from OCR of the figure and alias matching: SUFU, GLI1, IHH, SHH, DHH, PTCH2, PTCH1

Caption: The Hedgehog (Hh) pathway in vertebrates utilizes the cilium as a signaling compartment. In the absence of the Hh ligand (A), the receptor Ptch resides in the cilium and through an unknown mechanism inhibits the transmembrane protein Smo. In the absence of ligand, the repressor forms of the Gli transcription factors inhibit Hh responsive gene transcription, while Gli activator is maintained in the cilia via Sufu binding.(B) Upon Hh binding, Ptch translocates out of the cilia membrane and its inhibition of Smo is alleviated. Activated Smo translocates into the cilia membrane and through unknown mechanisms the Gli activators translocate to the nucleus and activate Hh responsive gene expression.
